RPS3 (ribosomal protein S3)
Homo sapiens, CollecTRI2

Regulator class: candidate transcription cofactor
Content: signed links from curated resources and from text mining of abstracts (ExTRI2); counts in brackets are statements of an increase or a decrease

Activated targets (17):
- BCL2L11 (BCL2 like 11): ExTRI2, GOA (2 up, 0 down); PMID 20605787
- CASP3 (caspase 3): ExTRI2; PMID 14988002
- CASP8 (caspase 8): ExTRI2; PMID 14988002
- CD40 (CD40 molecule): ExTRI2 (2 up, 0 down); PMID 35313339, 35616135
- CD80 (CD80 molecule): ExTRI2 (2 up, 0 down); PMID 35313339, 35616135
- CD83 (CD83 molecule): ExTRI2 (2 up, 0 down); PMID 35616135, 35313339
- CD86 (CD86 molecule): ExTRI2; PMID 35313339
- CDK4 (cyclin dependent kinase 4): ExTRI2 (2 up, 0 down); PMID 36084548
- HMGB1 (high mobility group box 1): ExTRI2; PMID 35632744
- HRK (harakiri, BCL2 interacting protein): ExTRI2, GOA (2 up, 0 down); PMID 20605787
- ITGAX (integrin subunit alpha X): ExTRI2; PMID 35313339
- MAPK8 (mitogen-activated protein kinase 8): ExTRI2; PMID 22510408
- MICU1 (mitochondrial calcium uptake 1): ExTRI2; PMID 26336993
- MSLN (mesothelin): ExTRI2; PMID 35616135
- SIRT1 (sirtuin 1): ExTRI2 (5 up, 3 down); PMID 30517713, 37087770, 33959772, 35816943
- TP53 (tumor protein p53): ExTRI2; PMID 32748020, 19656744
- XIAP (X-linked inhibitor of apoptosis): ExTRI2 (3 up, 0 down); PMID 29048653

Repressed targets (9):
- BIRC2 (baculoviral IAP repeat containing 2): ExTRI2; PMID 23188828
- MMP1 (matrix metallopeptidase 1): ExTRI2 (1 up, 1 down); PMID 31180576
- CD14 (CD14 molecule): ExTRI2; PMID 35313339
- MAPK1 (mitogen-activated protein kinase 1): ExTRI2; PMID 16814409
- MMP9 (matrix metallopeptidase 9): ExTRI2 (0 up, 2 down); PMID 16814409
- TUBA1B (tubulin alpha 1b): ExTRI2; PMID 29875444
- HFM1 (helicase for meiosis 1): ExTRI2; PMID 28159839
- BIRC3 (baculoviral IAP repeat containing 3): ExTRI2; PMID 23188828
- DNAH8 (dynein axonemal heavy chain 8): ExTRI2; PMID 28159839

Targets with no sign in the literature, given a positive sign by the database's default rules (3):
- THBS1 (thrombospondin 1): ExTRI2; PMID 29608488
- NFKBIA (NFKB inhibitor alpha): IntAct; PMID 18045535
- RECQL4 (RecQ like helicase 4): ExTRI2; PMID 28159839
